Organism: Coxiella burnetii (strain CbuG_Q212) (Coxiella burnetii (strain Q212))

Sub-pathway: AMP from ADP
Step 1 of 1: Adenylate kinase, gene adk (CbuG_1557), UniProt B6J1M3, EC 2.7.4.3
  AMP + ATP = 2 ADP [RHEA:12973]
  Location: Cytoplasm
  Evidence for the pathway: by sequence model

Pathway: AMP biosynthesis via salvage pathway (purine metabolism) in Coxiella burnetii (strain CbuG_Q212) (Coxiella burnetii (strain Q212)).
